med13b (ZFIN:ZDB-GENE-030131-3529)
GO-CAM causal activity model. Organism: Danio rerio.

Annotated activities:
- med13b acts causally upstream of or within neural crest cell migration [PMID 25137640]